Organism: Mus musculus
Source: miRTarBase
Content: experimentally tested microRNA to target interactions; genes are those of the organism named

Repressed targets with strong evidence (2):
- Igf1 (insulin-like growth factor 1): Luciferase reporter assay, qRT-PCR, Western blot (site CUGGCCCUCUCUGCCCUUCCGU); PMID 22392900
- Cav1 (caveolin 1, caveolae protein): Luciferase reporter assay, Western blot (site UAUGGAGCAGGGCCCCAGGGAUCUAUGGCAGGAAUGGGCCAGU); PMID 22392900

microRNA: rno-miR-328a-3p
